iS_1188: Lipopolysaccharide Biosynthesis Recycling
Organism: Shigella flexneri 2a str. 2457T
2 reactions and 6 genes.

reaction | equation | compartment | EC | gene rule | PMID
Phosphoethanolamine lipid IVa transport via vector periplasm to extracellular | Periplasmic lipid A binding protein + 1' Phosphoethanolamin lipidIVa => 1' Phosphoethanolamin lipidIVa | periplasm | - | (yhbG [S3459] and yjgP [S4489] and yjgQ [S4488]) or (yhbG [S3459] and yjgP [S4489] and yjgQ [S4488] and yrbK [S3457]) | -
Phosphoethanolamine lipid IVa transport via vector periplasm to extracellular | 1' Phosphoethanolamin lipidIVa [periplasm] => Periplasmic lipid A binding protein [periplasm] + 1' Phosphoethanolamin lipidIVa [extracellular space] | several | - | imp [S0053] and rlpB [S0662] | -

Genes: yhbG, yjgP, yjgQ, yrbK, imp, rlpB